# Sphingomyelin (t14:0)

SwissLipids class SLM:000399797.
Abbreviation: SM(t14:0)
Synonyms: N-acyl-4-hydroxytetradecasphinganine-1-phosphocholine
Parent class: Sphingomyelin
Formula: C20H42N2O7PR
SMILES: CCCCCCCCCC[C@@H](O)[C@@H](O)[C@H](COP([O-])(=O)OCC[N+](C)(C)C)NC([*])=O
ChEBI: CHEBI:82893
Lipid structures in the class: 85